# Amine oxidase [flavin-containing] A (gene MAOA, UniProt P21397, HMDBP00169, locus Xp11.3); also called MAO-A, Monoamine oxidase type A

Organism: Homo sapiens
EC: 1.4.3.21, 1.4.3.4
Location: Cytoplasmic side; Mitochondrion outer membrane; Single-pass type IV membrane protein
General function: Involved in oxidoreductase activity
Specific function: Catalyzes the oxidative deamination of biogenic and xenobiotic amines and has important functions in the metabolism of neuroactive and vasoactive amines in the central nervous system and peripheral tissues. MAOA preferentially oxidizes biogenic amines such as 5-hydroxytryptamine (5-HT), norepinephrine and epinephrine.
Domains: Amino_oxidase (PF01593)

## Reactions
RCH(2)NHR'+Water + Oxygen = RCHO+R'NH(2) + Hydrogen peroxide (experimental data)
reaction R02173 (experimental data)
reaction R02382 (experimental data)
reaction R02529 (experimental data)
reaction R02532 (experimental data)
reaction R02613 (experimental data)
reaction R02908 (experimental data)
reaction R02919 (experimental data)
reaction R04025 (experimental data)
reaction R04300 (experimental data)
reaction R04674 (experimental data)
reaction R04890 (experimental data)
reaction R04893 (experimental data)
reaction R04894 (experimental data)
reaction R04907 (experimental data)
reaction R04908 (experimental data)
reaction R08346 (experimental data)
reaction R08347 (experimental data)
reaction R08348 (experimental data)

## Pathways
3-Phosphoglycerate dehydrogenase deficiency (SMP00721); Alcoholism (map05034); Alkaptonuria (SMP00169); Amphetamine addiction (map05031); Arginine and proline metabolism (map00330); Citalopram Action Pathway (SMP00424); Citalopram Metabolism Pathway (SMP00627); Cocaine addiction (map05030); Dihydropyrimidine Dehydrogenase Deficiency (DHPD) (SMP00179); Dimethylglycine Dehydrogenase Deficiency (SMP00484); Dimethylglycine Dehydrogenase Deficiency (SMP00242); Disulfiram Action Pathway (SMP00429); Dopamine beta-hydroxylase deficiency (SMP00498); Dopaminergic synapse (map04728); Drug metabolism - cytochrome P450 (map00982); Glycine, serine and threonine metabolism (map00260); Glycine, serine and threonine metabolism (map00260); Hawkinsinuria (SMP00190); Histidine metabolism (SMP00044); Histidine metabolism (map00340); Histidinemia (SMP00191); Hyperglycinemia, non-ketotic (SMP00485); Monoamine oxidase-a deficiency (MAO-A) (SMP00533); Non Ketotic Hyperglycinemia (SMP00223); Phenylalanine metabolism (map00360); Sarcosinemia (SMP00244); Serotonergic synapse (map04726); Tryptophan metabolism (map00380); Tyrosine metabolism (map00350); Tyrosine metabolism (map00350); Tyrosinemia Type I (SMP00218); Tyrosinemia, transient, of the newborn (SMP00494)

## Associated metabolites
1-Methylhistamine; Methylimidazole acetaldehyde; Oleamide; Phenylacetaldehyde; 5-Hydroxyindoleacetaldehyde; 5-Methoxytryptamine; N-Methylserotonin; 5-Hydroxykynurenamine; 4,6-Dihydroxyquinoline; Serotonin; Tryptamine; Indoleacetaldehyde; Homovanillin; 3-Methoxy-4-hydroxyphenylglycolaldehyde; 3-Methoxytyramine; 3,4-Dihydroxymandelaldehyde; 3,4-Dihydroxyphenylacetaldehyde; Dopamine (PMID 18652859, 20869994, 15817751); Epinephrine; Metanephrine; Norepinephrine; Normetanephrine; Tyramine; N-Acetylputrescine; N4-Acetylaminobutanal; FAD; Phenylephrine; Imipramine; Testosterone (PMID 17429405, 590724); Pseudoephedrine; Phenylpropanolamine; Sumatriptan; Ammonia; Dimethylamine; Methylamine; Pyruvaldehyde; Oxygen; 1-Phenylethylamine; Water; Aminoacetone; Hydrogen peroxide; Citalopram; Riboflavin (PMID 17868200); Nicotine (PMID 21636610, 19142115); Phentermine (PMID 10231134, 10799660, 11673765, 11911838); Zolmitriptan (PMID 9399014, 10553725); Linezolid (PMID 15482171, 16779744); Furazolidone (PMID 12623758, 10543364, 2032659); Tranylcypromine (PMID 11752352, 9829163, 20655983, 16495723, 15351283, 15276688, 15049511, 14574774, 10548268, 10494892, 10027835, 8749840, 12504917); Phenelzine (PMID 11752352, 19201819, 18700056, 17912044, 9829163, 14574774, 7092487, 17768678, 16370964); Minaprine (PMID 3954800); Zonisamide (PMID 8991786, 20502722); Almotriptan (PMID 15762767, 12353056, 12642466); Naratriptan (PMID 11249525); Rizatriptan (PMID 14651728, 10417495); Selegiline (PMID 16641841, 17715422, 19300583, 17823646); Moclobemide (PMID 11752352, 1705137, 8875133); Isocarboxazid (PMID 11752352, 7612154, 2248058); Methamphetamine (PMID 15955613, 10799660); Pargyline (PMID 16641841, 17715422, 19300583, 17823646, 9564606, 477738); Nandrolone decanoate (PMID 18539264); 4-Hydroxyphenylacetaldehyde; Phenylethylamine; 3-Hydroxykynurenamine; Quinoline-4,8-diol; Citalopram aldehyde; N-Desmethylcitalopram; Didemethylcitalopram

## Gene Ontology
Biological process: small molecule metabolic process; neurotransmitter biosynthetic process; xenobiotic metabolic process; behavior; cellular biogenic amine metabolic process; dopamine catabolic process; neurotransmitter catabolic process; neurotransmitter secretion; phenylethylamine metabolic process; serotonin metabolic process
Cellular component: integral to membrane; mitochondrial outer membrane
Function: oxidoreductase activity; catalytic activity
Molecular function: serotonin binding; flavin adenine dinucleotide binding; primary amine oxidase activity
Process: metabolic process; oxidation reduction

## References
PMID 15489334, PMID 16959974, PMID 2023912, PMID 3387449, PMID 1432104, PMID 8316221, PMID 3418353, PMID 1886775, PMID 8584674, PMID 7519662, PMID 3178846, PMID 2764901, PMID 11812236, PMID 16129825, PMID 8211186, PMID 18391214